NAD(+) biosynthesis in Shigella flexneri serotype 5b (strain 8401)

Class: Cofactor biosynthesis

Sub-pathway: deamido-NAD(+) from nicotinate D-ribonucleotide
Step 1 of 1: Probable nicotinate-nucleotide adenylyltransferase, gene nadD (SFV_0687), UniProt Q0T6P9, EC 2.7.7.18
  nicotinate beta-D-ribonucleotide + ATP + H(+) = deamido-NAD(+) + diphosphate [RHEA:22860]
  Evidence for the pathway: by sequence model

Sub-pathway: NAD(+) from deamido-NAD(+) (ammonia route)
Step 1 of 1: NH(3)-dependent NAD(+) synthetase, gene nadE (SFV_1480), UniProt Q0T4U8, EC 6.3.1.5
  deamido-NAD(+) + NH4(+) + ATP = AMP + diphosphate + NAD(+) + H(+) [RHEA:21188]
  Evidence for the pathway: by sequence model

Sub-pathway: quinolinate from iminoaspartate
Step 1 of 1: Quinolinate synthase, gene nadA (SFV_0590), UniProt Q0T6Y0, EC 2.5.1.72
  iminosuccinate + dihydroxyacetone phosphate => quinolinate + phosphate + 2 H2O + H(+) [RHEA:25888]
  Cofactors: [4Fe-4S] cluster
  Location: Cytoplasm
  Evidence for the pathway: by sequence model
